EC 1.14.11.7: procollagen-proline 3-dioxygenase (BRENDA) (part 1 of 2)
Synonyms: LEPRE1, Leprel1, Leprel2, More, oxygenase, protocollagen proline 3-di-, P3H1, P3H2, P3H3, PHD3, proline,2-oxoglutarate 3-dioxygenase, prolyl 3-hydroxylase, prolyl 3-hydroxylase 1, prolyl 3-hydroxylase-2, prolyl hydroxylase, prolyl-4-hydroxyprolyl-glycyl-peptide, 2-oxoglutarate: oxygen oxidoreductase, 3-hydroxylating, protocollagen proline 3-hydroxylase
MetaCyc pathways: procollagen hydroxylation and glycosylation

Majamaa, K.; Turpeenniemi-Hujanen, T.M.; Latipää, P.; Gunzler, V.; Hanauske-Abel, H.M.; Hassinen, I.E.; Kivirikko, K.I. Differences between collagen hydroxylases and 2-oxoglutarate dehydrogenase in their inhibition by structural analogues of 2-oxoglutarate (1985), Biochem. J., 229, 127-133.
Organisms: Gallus gallus
Substrates and products: procollagen L-proline + 2-oxoglutarate + O2 -> procollagen trans-3-hydroxy-L-proline + succinate + CO2 (proline-labelled polypeptide substrate)
Inhibitors (-): 2-oxoadipate; 2-oxobutyrate; 2-oxpentanoate; 3-oxoglutarate; adipate; benzene-1,2-dicarboxylate; Benzene-1,3-dicarboxylate; Benzene-1,4-dicarboxylate; benzoate; Glutarate; laevulinate; malonate; oxaloacetate; pyridine-2,3-dicarboxylate; Pyridine-2,4-dicarboxylate; Pyridine-2,5-dicarboxylate; pyridine-2-carboxylate; pyridine-3,4-dicarboxylate; pyridine-3,5-dicarboxylate; pyridine-3-carboxylate; pyridine-4-carboxylate; pyruvate; succinate
Ki: 0.003 mM for Pyridine-2,4-dicarboxylate (competitive inhibition with respect to 2-oxoglutarate and noncompetitive with respect to Fe2+ and the peptide substrate); 0.015 mM for Pyridine-2,5-dicarboxylate (competitive inhibition with respect to 2-oxoglutarate and noncompetitive with respect to Fe2+ and the peptide substrate); 0.2 mM for pyridine-2-carboxylate (competitive inhibition with respect to 2-oxoglutarate and noncompetitive with respect to Fe2+ and the peptide substrate); 0.3 mM for pyridine-3-carboxylate (competitive inhibition with respect to 2-oxoglutarate and noncompetitive with respect to Fe2+ and the peptide substrate); 0.5 mM for oxaloacetate (competitive inhibition with respect to 2-oxoglutarate and noncompetitive with respect to Fe2+ and the peptide substrate); 0.5 mM for pyridine-3-carboxylate (competitive inhibition with respect to 2-oxoglutarate and noncompetitive with respect to Fe2+ and the peptide substrate); 0.5 mM for Benzene-1,3-dicarboxylate (competitive inhibition with respect to 2-oxoglutarate and noncompetitive with respect to Fe2+ and the peptide substrate); 0.5 mM for Benzene-1,4-dicarboxylate (competitive inhibition with respect to 2-oxoglutarate and noncompetitive with respect to Fe2+ and the peptide substrate); 0.5 mM for pyridine-3,5-dicarboxylate (competitive inhibition with respect to 2-oxoglutarate and noncompetitive with respect to Fe2+ and the peptide substrate); 0.7 mM for pyridine-2,3-dicarboxylate (competitive inhibition with respect to 2-oxoglutarate and noncompetitive with respect to Fe2+ and the peptide substrate); 0.8 mM for succinate (competitive inhibition with respect to 2-oxoglutarate and noncompetitive with respect to Fe2+ and the peptide substrate); 1 mM for 2-oxoadipate (competitive inhibition with respect to 2-oxoglutarate and noncompetitive with respect to Fe2+ and the peptide substrate); 1.3 mM for benzene-1,2-dicarboxylate (competitive inhibition with respect to 2-oxoglutarate and noncompetitive with respect to Fe2+ and the peptide substrate); 2 mM for pyridine-3,4-dicarboxylate (competitive inhibition with respect to 2-oxoglutarate and noncompetitive with respect to Fe2+ and the peptide substrate); 2.8 mM for 3-oxoglutarate (competitive inhibition with respect to 2-oxoglutarate and noncompetitive with respect to Fe2+ and the peptide substrate); 3.1 mM for benzoate (competitive inhibition with respect to 2-oxoglutarate and noncompetitive with respect to Fe2+ and the peptide substrate); 3.6 mM for Glutarate (competitive inhibition with respect to 2-oxoglutarate and noncompetitive with respect to Fe2+ and the peptide substrate); 4.2 mM for pyruvate (competitive inhibition with respect to 2-oxoglutarate and noncompetitive with respect to Fe2+ and the peptide substrate); 6 mM for adipate; 7.4 mM for malonate (competitive inhibition with respect to 2-oxoglutarate and noncompetitive with respect to Fe2+ and the peptide substrate); 8 mM for laevulinate (competitive inhibition with respect to 2-oxoglutarate and noncompetitive with respect to Fe2+ and the peptide substrate); 9.9 mM for 2-oxobutyrate (competitive inhibition with respect to 2-oxoglutarate and noncompetitive with respect to Fe2+ and the peptide substrate); 15 mM for 2-oxopentanoate (above, competitive inhibition with respect to 2-oxoglutarate and noncompetitive with respect to Fe2+ and the peptide substrate)
Source tissue: embryo

Tryggvason, K.; Majamaa, K.; Risteli, J.; Kivirikko, K.I. Partial purification and characterization of chick-embryo prolyl 3-hydroxylase (1979), Biochem. J., 183, 303-307.
Organisms: Gallus gallus
Natural substrates and products: procollagen + 2-oxoglutarate + O2 -> procollagen trans-3-hydroxy-L-proline + succinate + CO2 (the enzyme catalyzes the synthesis of 3-hydroxyproline in collagen by the hydroxylation of prolyl residues)
Substrates and products: protocollagen containing 4-hydroxyproline + 2-oxoglutarate + O2 -> ?
Cofactors: ascorbate (required); ascorbate (Km: 0.12 mM)
Metals and ions: Fe2+ (required); Fe2+ (Km: 0.002 mM)
Inhibitors (-): concanavalin A
KM: 0.003 mM for 2-oxoglutarate; 0.03 mM for O2
Source tissue: embryo
Post-translational modification: glycoprotein
Molecular weight: 160000 Da (gel filtration)
Purification: partial

Risteli, J.; Tryggvason, K.; Kivirikko, K.I. A rapid assay for prolyl 3-hydroxylase activity (1978), Anal. Biochem., 84, 423-431.
Organisms: Rattus norvegicus
Natural substrates and products: procollagen + 2-oxoglutarate + O2 -> procollagen trans-3-hydroxy-L-proline + succinate + CO2 (the enzyme catalyzes the synthesis of 3-hydroxyproline in collagen by the hydroxylation of prolyl residues)
Substrates and products: procollagen L-proline + 2-oxoglutarate + O2 -> procollagen trans-3-hydroxy-L-proline + succinate + CO2 (2,3-T-L-proline-labeled polypeptide substrate)
Cofactors: ascorbate (required)
Metals and ions: Fe2+ (required)
KM: 0.000034 mM for Procollagen
Specific activity: rapid assay method
Source tissue: kidney (cortex)

Risteli, J.; Tryggvason, K.; Kivirikko, K.I. Prolyl 3-hydroxylase: partial characterization of the enzyme from rat kidney cortex (1977), Eur. J. Biochem., 73, 485-492.
Organisms: Rattus norvegicus
Substrates and products: procollagen L-proline + 2-oxoglutarate + O2 -> procollagen trans-3-hydroxy-L-proline + succinate + CO2 (chicken embryo tendon protocollagen and procollagen or cartilage protocollagen. The formation of 3-hydroxyproline is affected by chain length and the conformation of the substrate, in that longer polypeptide chains proved better substrates, while the native triple-helical conformation of protocollagen or procollagen completely prevents the reaction); protocollagen containing 4-hydroxyproline + 2-oxoglutarate + O2 -> ?
Cofactors: ascorbate (required)
Metals and ions: Fe2+ (required)
Source tissue: kidney (cortex)
Temperature optimum: 20 °C

Petersen, L.; Olewinski, R.; Salmon, P.; Connors, N. Novel proline hydroxylase activities in the pneumocandin-producing fungus Glarea lozoyensis responsible for the formation of trans 3- and trans 4-hydroxyproline (2003), Appl. Microbiol. Biotechnol., 62, 263-267.
Organisms: Glarea lozoyensis
Protein: previously identified as Zalerion arboricola
Substrates and products: L-proline + 2-oxoglutarate + O2 -> trans 3-hydroxy-L-proline + succinate
Metals and ions: Iron (required for activity)
Activators (+): ascorbate (required for full activity); dithiothreitol (required for activity)
Inhibitors (-): Co2+; Cu2+; Mg2+ (slight inhibition); Mn2+ (slight inhibition); Ni2+; Zn2+
Source tissue: mycelium
pH optimum: 7.5
Temperature optimum: 25 °C

Morello, R.; Bertin, T.K.; Chen, Y.; Hicks, J.; Tonachini, L.; Monticone, M.; Castagnola, P.; Rauch, F.; Glorieux, F.H.; Vranka, J.; Baechinger, H.P.; Pace, J.M.; Schwarze, U.; Byers, P.H.; Weis, M.; Fernandes, R.J.; Eyre, D.R.; Yao, Z.; Boyce, B.F.; Lee, B. CRTAP is required for prolyl 3- hydroxylation and mutations cause recessive osteogenesis imperfecta (2006), Cell, 127, 291-304.
Organisms: Mus musculus
Substrates and products: procollagen + 2-oxoglutarate + O2 -> procollagen trans-3-hydroxy-L-proline + succinate + CO2
Activators (+): cartilage associated protein
Source tissue: bone; fibroblast; osteoblast
Molecular weight: 51530 Da (multi-angle laser-light scattering)
Names used: P3H1; prolyl 3-hydroxylase 1

Tiainen, P.; Pasanen, A.; Sormunen, R.; Myllyharju, J. Characterization of recombinant human prolyl 3-hydroxylase isoenzyme 2, an enzyme modifying the basement membrane collagen IV (2008), J. Biol. Chem., 283, 19432-19439.
Organisms: Homo sapiens
Protein: P3H1 (Q32P28), P3H2 (Q8IVL5) (P3H1 (Q32P28): isoforms P3H1; P3H2 (Q8IVL5): isoform P3H2)
Natural substrates and products: isoform P3H2 is responsible for the hydroxylation of collagen IV
Substrates and products: (Gly-L-Pro-L-4-hydroxyproline)5 + 2-oxoglutarate + O2 -> (Gly-trans-3-hydroxy-L-Pro-trans-4-hydrox-L-Pro)5 + succinate + CO2; (L-Pro-trans-4-hydroxy-L-Pro-Gly)5 + 2-oxoglutarate + O2 -> (trans-3-hydroxy-L-Pro-trans-4-hydroxy-L-Pro-Gly)5 + succinate + CO2; L-Leu-L-Asn-Gly-L-Leu-L-4Hyp-Gly-L-Pro-L-Ile-Gly-L-Pro-L-4Hyp-Gly-L-Pro-L-Arg-Gly-L-Arg-L-Thr-Gly-L-Asp-L-Ala-Gly + 2-oxoglutarate + O2 -> L-Leu-L-Asn-Gly-L-Leu-L-4Hyp-Gly-trans-3-hydroxy-L-Pro-L-Ile-Gly-L-Pro-L-4Hyp-Gly-trans-3-hydroxy-L-Pro-L-Arg-Gly-L-Arg-L-Thr-Gly-L-Asp-L-Ala-Gly + succinate + CO2 (peptide corresponding to the only prolyl 3-hydroxylation site in the alpha1 chain of collagen I); L-Pro-L-Thr-Gly-L-Pro-L-Arg-Gly-L-Phe-L-Pro-Gly-L-Pro-L-4-hydroxyproline-Gly-L-Pro-L-Asp-Gly-L-Leu-L-4-hydroxyproline-Gly-L-Ser-L-Met-Gly + 2-oxoglutarate + O2 -> ? + succinate + CO2 (peptide corresponding to a known prolyl 3-hydroxylation site in the alpha1 chain of collagen IV); L-Ser-L-Lys-Gly-L-Glu-L-Gln-Gly-L-Phe-L-Met-Gly-L-Pro-L-4-hydroxyproline-Gly-L-Pro-L-Gln-Gly-L-Gln-L-4-hydroyproline-Gly-L-Leu-L-4-hydroxyproline-Gly + 2-oxoglutarate + O2 -> ? + succinate + CO2 (peptide corresponding to a known prolyl 3-hydroxylation site in the alpha1 chain of collagen IV)
Cofactors: ascorbate (Km value 0.11 mM)
Metals and ions: Fe2+ (Km value 0.0005 mM)
Inhibitors (-): poly(L-Pro) (MW 7000-8000 Da; MW 7000-8000 Da); Pyridine-2,4-dicarboxylate; Pyridine-2,5-dicarboxylate
Ki: 0.009 mM for Pyridine-2,4-dicarboxylate (isoform P3H2, pH 7.8, 37°C); 1 mM for Pyridine-2,4-dicarboxylate (isoform P3H2, pH 7.8, 37°C); 8 mM for poly(L-Pro) (isoform P3H2, pH 7.8, 37°C)
KM: 0.07 mM for (Gly-L-Pro-L-4-hydroxyproline)5 (isoform P3H2, pH 7.8, 37°C); 0.07 mM for L-Pro-L-Thr-Gly-L-Pro-L-Arg-Gly-L-Phe-L-Pro-Gly-L-Pro-L-4-hydroxyproline-Gly-L-Pro-L-Asp-Gly-L-Leu-L-4-hydroxyproline-Gly-L-Ser-L-Met-Gly (isoform P3H2, pH 7.8, 37°C); 0.08 mM for 2-oxoglutarate (isoform P3H2, pH 7.8, 37°C); 0.26 mM for L-Ser-L-Lys-Gly-L-Glu-L-Gln-Gly-L-Phe-L-Met-Gly-L-Pro-L-4-hydroxyproline-Gly-L-Pro-L-Gln-Gly-L-Gln-L-4-hydroyproline-Gly-L-Leu-L-4-hydroxyproline-Gly (isoform P3H2, pH 7.8, 37°C); 0.26 mM for L-Leu-L-Asn-Gly-L-Leu-L-4Hyp-Gly-L-Pro-L-Ile-Gly-L-Pro-L-4Hyp-Gly-L-Pro-L-Arg-Gly-L-Arg-L-Thr-Gly-L-Asp-L-Ala-Gly (isoform P3H2, pH 7.8, 37°C)
Source tissue: kidney; liver; lung; isoform P3H2 is expressed in all tissues studied except for brain and skeletal muscle, with strong expression in tissues rich in basement membranes; pancreas; placenta
Cloning: expression of both isoforms P3H1, P3H2 in Sf9 cell
Purification: most of the recombinant isoform P3H2 is insoluble. Coexpression of protein with the cartilage-associated protein CRTAP does not enhance solubility

Shah, R.; Smith, P.; Purdie, C.; Quinlan, P.; Baker, L.; Aman, P.; Thompson, A.M.; Crook, T. The prolyl 3-hydroxylases P3H2 and P3H3 are novel targets for epigenetic silencing in breast cancer (2009), Br. J. Cancer, 100, 1687-1696.
Organisms: Homo sapiens
Protein: P3H2 (Q8IVL5), P3H3 (Q8IVL6) (P3H2 (Q8IVL5): P3H2; P3H3 (Q8IVL6): P3H3)
Function: malfunction (epigenetic inactivation of the enzyme in human cancer); physiological function (the enzyme acts as a tumor suppressor); physiological function (the enzyme acts as a tumor suppressor, with P3H2 being a specific breast-cancer tumour suppressor)
Expression: down-regulated (the expression of P3H2 , or Leprel1, but not of P3H1 or Leprecan, is specifically downregulated in breast cancer by abberrant CpG methylation in the 5' regulatory sequences of the genes. Methylation of P3H2 is strongly associated with estrogen-receptor-positive breast cancers); down-regulated (the expression of P3H3, or Leprel2, but not of P3H1 or Leprecan, is specifically downregulated in breast cancer by abberrant CpG methylation in the 5' regulatory sequences of the genes. Methylation of P3H3 is not associated with estrogen-receptor-positive breast cancers, while P3H3 isassociated with higher tumour grade and Nottingham prognostic index)
Source tissue: breast cancer cell
Variants: ectopic expression of P3H2 in cells with silenced endogenous genes result in suppression of colony growth; ectopic expression of P3H3 in cells with silenced endogenous genes result in suppression of colony growth
Cloning: ectopic expression of P3H2 in cells with silenced endogenous genes; ectopic expression of P3H3 in cells with silenced endogenous genes
Names used: Leprel1; Leprel2; P3H2; P3H3; prolyl 3-hydroxylase

Vranka, J.; Stadler, H.S.; Baechinger, H.P. Expression of prolyl 3-hydroxylase genes in embryonic and adult mouse tissues (2009), Cell Struct. Funct., 34, 97-104.
Organisms: Mus musculus
Protein: P3h1 (Q3V1T4), P3h3 (Q8CG70), P3h2 (Q8CG71) (P3h1 (Q3V1T4): isozyme P3H1; isozyme P3H1; P3h3 (Q8CG70): isozyme P3H3; isozyme P3H3; P3h2 (Q8CG71): isozyme P3H2; isozyme P3H2)
Natural substrates and products: L-proline-[collagen] + O2 -> 3-hydroxy-L-proline-[collagen]
Source tissue: brain (isozyme P3H3); fibroblast (isozyme P3H1); fibroblast (isozyme P3H2); fibroblast (isozyme P3H3); heart (isozyme P3H1); heart (isozyme P3H2); heart (isozyme P3H3); kidney (isozyme P3H1); kidney (isozyme P3H2); kidney (isozyme P3H3); liver (isozyme P3H1); liver (isozyme P3H2); liver (isozyme P3H3); isozyme expression analysis, overview, no expression in brain and skeletal muscle; isozyme expression analysis, overview, no expression in skeletal muscle
Names used: the enzyme belongs to the proline 3-hydroxylase family; prolyl 3-hydroxylase

Marini, J.C.; Cabral, W.A.; Barnes, A.M. Null mutations in LEPRE1 and CRTAP cause severe recessive osteogenesis imperfecta (2009), Cell Tissue Res., 339, 59-70.
Organisms: Homo sapiens
Natural substrates and products: the collagen prolyl 3-hydroxylation complex, comprised by cyclophilin B (PPIB), CRTAP and P3H1, catalyzes a specific posttranslational modification of types I, II, and V collagen, and may act as a general chaperone. Collagen 3-hydroxylation complex function, overview
Substrates and products: P3H1 contains four tetratricopeptide repeats, which are important for protein-protein interactions, and a leucine zipper, L445TREGGPLLYEGISLTMNSKLL466, which is involved in protein dimerization
Function: malfunction (in case of enzyme defects, 3-hydroxylation of the Pro986 residue is absent or severly reduced. Defects in the genes encoding cartilage-associated protein, CRTAP, or prolyl 3-hydroxylase 1, P3H1/LEPRE1, cause the classical osteogenesis imperfecta, OI, a dominant genetic disorder of connective tissue, overview. Patients with mutations in CRTAP or LEPRE1 have a lethal to severe osteochondrodystrophy that overlaps with Sillence types II and III classical osteogenesis imperfecta but has distinctive features)
Localisation: P3H1 contains transmembrane sequences Ala5-Val33 and Glu372-Phe387, but is not associated with membranes
Post-translational modification: the enzyme contains two potential myristoylation sequences G53VVLSM58 and G667QRCAI672 and 20 potential recognition sites for phosphorylation
Variants: identification of LEPRE1 22 mutant alleles, e.g. the most frequent recurring mutation, IVS5+1G-T, c.1080+1G-T, causing a splice site defect, overview. Enzyme defects lead to lack of 3-hydroxylation of the Pro986 residue. Defects in the genes encoding cartilage-associated protein, CRTAP, or prolyl 3-hydroxylase 1, P3H1/LEPRE1, cause the classical osteogenesis imperfecta, OI, a dominant genetic disorder of connective tissue, overview. Patients with mutations in CRTAP or LEPRE1 have a lethal to severe osteochondrodystrophy that overlaps with Sillence types II and III classical osteogenesis imperfecta but has distinctive features, mechanisms, overview
Cloning: DNA and amino acid sequence determination and analysis of wild-type and mutant enzymes
Names used: LEPRE1; P3H1; prolyl 3-hydroxylase 1

Chang, W.; Barnes, A.M.; Cabral, W.A.; Bodurtha, J.N.; Marini, J.C. Prolyl 3-hydroxylase 1 and CRTAP are mutually stabilizing in the endoplasmic reticulum collagen prolyl 3-hydroxylation complex (2009), Hum. Mol. Genet., 19, 223-234.
Organisms: Homo sapiens
Protein: P3H1 (Q32P28) (gene LEPRE1)
Function: malfunction (null mutation of the prolyl 3-hydroxylase 1, P3H1/LEPRE1, gene cause OI type VIII, a recessive form of osteogenesis imperfecta with severe to lethal bone dysplasia and overmodification of the type I collagen helical region, overview)
Localisation: endoplasmic reticulum (collagen 3-hydroxylase complex)
Source tissue: fibroblast
Variants: null mutation of the prolyl 3-hydroxylase 1, P3H1/LEPRE1, gene cause OI type VIII, a recessive form of osteogenesis imperfecta with severe to lethal bone dysplasia and overmodification of the type I collagen helical region, interaction of complex components in fibroblasts, overview. P3H1 is mutually stabilized in the collagen prolyl 3-hydroxylation complex. Both P3H1 and CRTAP proteins are absent in CRTAP-null fibroblasts. Conversely, in LEPRE1-null fibroblasts, P3H1 protein is absent, while CRTAP is only minimally detectable
Names used: LEPRE1; P3H1; prolyl 3-hydroxylase 1

Ishikawa, Y.; Wirz, J.; Vranka, J.A.; Nagata, K.; Baechinger, H.P. Biochemical characterization of the prolyl 3-hydroxylase 1 cartilage-associated protein cyclophilin B complex (2009), J. Biol. Chem., 284, 17641-17647.
Organisms: Gallus gallus
Protein: P3H1 (Q6JHU8)
Natural substrates and products: the P3H1-CRTAP-Cyp B complex does not stabilize the collagen triple helix, but does inhibit collgane fibril formation, overview
Substrates and products: L-proline-[collagen] + O2 -> (S3)-hydroxy-L-proline-[collagen] (prolyl 3-hydroxylase 1 modifies a single proline residue in the alpha chains of type I, II, and III collagens to (3S)-hydroxyproline)
Specific activity: quantitation of binding of the P3H1-CRTAP-Cyp B complex to native type I collagen
Localisation: rough endoplasmic reticulum (the enzyme is organized in an enzyme complex formed by prolyl3-hydroxylase 1, cartilage-associated protein, and cyclophilin B)
Source tissue: embryo
Purification: native prolyl 3-hydroxylation complex from embrtyos by ultracentrifugation and gelatin affinity chromatography
Names used: prolyl 3-hydroxylase 1

Liu, Y.; Huo, Z.; Yan, B.; Lin, X.; Zhou, Z.N.; Liang, X.; Zhu, W.; Liang, D.; Li, L.; Liu, Y.; Zhao, H.; Sun, Y.; Chen, Y.H. Prolyl hydroxylase 3 interacts with Bcl-2 to regulate doxorubicin-induced apoptosis in H9c2 cells (2010), Biochem. Biophys. Res. Commun., 401, 231-237.
Organisms: Rattus norvegicus
Substrates and products: the BH4 domain is required for the interaction of PHD3 with Bcl-2, PHD3 promotes apoptosis via its BH4 domain
Function: PHD3 upregulation contributes to doxorubicin-induced apoptosis in H9c2 cells. Overexpression of PHD3 counteracts the formation of the BaxBcl-2 complex, the BH4 domain of anti-apoptosis protein Bcl-2 is required for its interaction with PHD3. BaxBcl-2 complex formation is significantly reduced in apoptotic H9c2 cells in which PHD3 is overexpressed compared to the apoptotic H9c2 cells with native PHD3 levels; physiological function (role of PHD3 in the apoptosis of cardiac myocytes. PHD3 promotes the apoptosis of H9c2 cells via an interaction with the BH4 domain of Bcl-2, it affects the formation of the BaxBcl-2 complex)
Expression: up-regulated (after apoptosis of H9c2 cells is induced by DOX, PHD3 expression is upregulated in a time-dependent manner, whereas the expression of PHD1 or PHD2 is constant)
Source tissue: H9c2 cell (a cell line with myogenic potential derived from embryonic rat heart)
Names used: PHD3; prolyl hydroxylase

Vranka, J.A.; Pokidysheva, E.; Hayashi, L.; Zientek, K.; Mizuno, K.; Ishikawa, Y.; Maddox, K.; Tufa, S.; Keene, D.R.; Klein, R.; Baechinger, H.P. Prolyl 3-hydroxylase 1 null mice display abnormalities in fibrillar collagen-rich tissues such as tendons, skin, and bones (2010), J. Biol. Chem., 285, 17253-17262.
Organisms: Mus musculus
Natural substrates and products: procollagen L-proline + 2-oxoglutarate + O2 -> procollagen trans-3-hydroxy-L-proline + succinate + CO2 (P3H1 catalyzes the 3-hydroxylation of specific proline residues in procollagen I)
Function: importance of P3H1 to bone structure and development. Mutations in the gene encoding for prolyl 3-hydroxylase 1 can cause a severe, recessive form of osteogenesis imperfecta, a skeletal disorder, minimal 3-hydroxylation of key proline residues in type I collagen as a result of P3H1 deficiency. Prolyl 3-hydroxylase 1 null mice display abnormalities in fibrillar collagen-rich tissues such as tendons, skin, and bones, e.g. abnormalities in collagen fibril ultrastructure in tendons, and alterations in skin architecture, as well as in developing limbs, phenotypes, detailed overview. Collagen secretion rate is decreased in P3H1 null fibroblasts
Source tissue: bone; chondrocyte; skin; tendon
Names used: P3H1; prolyl 3-hydroxylase 1

Fernandes, R.J.; Farnand, A.W.; Traeger, G.R.; Weis, M.A.; Eyre, D.R. A role for prolyl 3-hydroxylase 2 in post-translational modification of fibril-forming collagens (2011), J. Biol. Chem., 286, 30662-30669.
Organisms: Rattus norvegicus
Substrates and products: results identify a role for P3H2 in 3-hydroxylation of non-A1 proline residues in clade A collagen chains
Function: malfunction (a knockdown of P3H2 protein using RNA interference reduces 3-hydroxylation at Pro-944, Pro-707, and the GPP repeat at the C-terminus of the triple helix but not at Pro-986 of the clade A pNalpha1(II) collagen chain. When P3H2 expression is turned off, 3-hydroxylation at residue Pro-944 in the alpha2(V) chain is lost, and 3Hyp occupancy at Pro-707 in alpha2(V) and alpha2(I) chains is significantly reduced)
Source tissue: chondrosarcoma cell line (high levels of P3H2 mRNA are expressed)
Names used: P3H2

Fujita, N.; Gogate, S.S.; Chiba, K.; Toyama, Y.; Shapiro, I.M.; Risbud, M.V. Prolyl hydroxylase 3 (PHD3) modulates catabolic effects of tumor necrosis factor-alpha (TNF-alpha) on cells of the nucleus pulposus through co-activation of nuclear factor kappaB (NF-kappaB)/p65 signaling (2012), J. Biol. Chem., 287, 39942-39953.
Organisms: Homo sapiens, Rattus norvegicus
Function: malfunction (loss-of function studies show that PHD3 serves as a co-activator of NF-kappaB signaling activity in NP cells. PHD3 interacts with, and co-localizes with, p65) [Homo sapiens]; malfunction (silencing PHD3 leads to a significant decrease in TNF-alpha-induced expression of catabolic markers that include ADAMTS5, syndecan4, MMP13, and COX2, and at the same time, there is restoration of aggrecan and collagen type II expression) [Homo sapiens]; physiological function (by positively controlling NF-kappaB signaling activity, PHD3 promotes the catabolic effects of the inflammatory cytokines on nucleus pulposus cells) [Rattus norvegicus]
Expression: up-regulated (TNF-alpha and IL-1beta robustly increase PHD3 expression in an NF-kappaB dependent fashion) [Homo sapiens, Rattus norvegicus]
Source tissue: nucleus pulposus [Homo sapiens, Rattus norvegicus]
Names used: PHD3 [Homo sapiens, Rattus norvegicus]

Pokidysheva, E.; Zientek, K.D.; Ishikawa, Y.; Mizuno, K.; Vranka, J.A.; Montgomery, N.T.; Keene, D.R.; Kawaguchi, T.; Okuyama, K.; Baechinger, H.P. Posttranslational modifications in type I collagen from different tissues extracted from wild type and prolyl 3-hydroxylase 1 null mice (2013), J. Biol. Chem., 288, 24742-24752.
Organisms: Mus musculus
Function: malfunction (type I collagen extracted from tendon, skin, and bone of wild type and prolyl 3-hydroxylase 1 (P3H1) null mice show distinct patterns of 3-hydroxylation and glycosylation of hydroxylysine residues. The D-period of collagen fibrils is not affected by the lack of 3-hydroxyproline or increasing amounts of hydroxylysine glycosylation. Only small differences are seen in the fibril diameter of newborn mice tail tendons as compared with the severe disorganization found in adult P3H1 null mice, implicating the lateral growth of fibrils in the phenotype)
Names used: P3H1

Chen, R.L.; Nagel, S.; Papadakis, M.; Bishop, T.; Pollard, P.; Ratcliffe, P.J.; Pugh, C.W.; Buchan, A.M. Roles of individual prolyl-4-hydroxylase isoforms in the first 24 hours following transient focal cerebral ischaemia: insights from genetically modified mice (2012), J. Physiol., 590, 4079-4091.
Organisms: Mus musculus
Function: malfunction (PHD3-/- mice have lower cerebral blood flow after reperfusion than wild-type littermates but comparable functional outcomes, suggesting that deleterious haemodynamic effects are counteracted by alternative neuroprotective benefits in this circumstance)
Names used: PHD3

Hudson, D.M.; Joeng, K.S.; Werther, R.; Rajagopal, A.; Weis, M.; Lee, B.H.; Eyre, D.R. Post-translationally abnormal collagens of prolyl 3-hydroxylase-2 null mice offer a pathobiological mechanism for the high myopia linked to human LEPREL1 mutations (2015), J. Biol. Chem., 290, 8613-8622 .
Organisms: Mus musculus
Protein: P3h2 (Q8CG71)
Natural substrates and products: type IV collagen contains more prolyl 3-hydroxylation sites than any other collagen types; [procollagen]-L-proline + 2-oxoglutarate + O2 -> [procollagen]-trans-3-hydroxy-L-proline + succinate + CO2 (prolyl 3-hydroxylation in lens capsule, prolyl 3-hydroxylation at Pro602 from alpha1(IV) and Pro197 from alpha2(IV). Pro707 site in alpha1(I) is a tissue-specific substrate unique to P3h2)
Substrates and products: [procollagen]-L-proline + 2-oxoglutarate + O2 -> [procollagen]-trans-3-hydroxy-L-proline + succinate + CO2 (collagen from bovine tissue. 3-hydroxyproline occupancy in collagens from bovine and mouse tissues, overview)
Function: malfunction (mutations in LEPREL1, the gene encoding prolyl 3-hydroxylase-2 (P3H2), cause severe nonsyndromic myopia. Collagens I and IV from P3h2-null mouse eye tissues are significantly reduced in 3-hydroxylation compared with wild-type littermates. Loss of P3h2 causes altered collagen prolyl 3-hydroxylation from multiple tissues, e.g. leading to structural abnormalities in multiple eye tissues, but particularly sclera, causing progressive myopia. Phenotype, overview); physiological function (role for prolyl 3-hydroxylase-2, P3H2, in collagen IV prolyl 3-hydroxylation. Collagen IV is found in many tissues in the eye, including lens capsule, epidermal and endodermal membranes of the cornea, and the inner limiting membrane and Bruchs membrane of the retina)
Source tissue: eye (lens capsule)
Variants: generation of mutant mice with mutations in LEPREL1, the gene encoding prolyl 3-hydroxylase-2 (P3H2), causing severe nonsyndromic myopia, phenotype, overview
Names used: Leprel1; P3H2; prolyl 3-hydroxylase-2

Homan, E.P.; Lietman, C.; Grafe, I.; Lennington, J.; Morello, R.; Napierala, D.; Jiang, M.M.; Munivez, E.M.; Dawson, B.; Bertin, T.K.; Chen, Y.; Lua, R.; Lichtarge, O.; Hicks, J.; Weis, M.A.; Eyre, D.; Lee, B.H. Differential effects of collagen prolyl 3-hydroxylation on skeletal tissues (2014), PLoS Genet., 10, e1004121 .
Organisms: Mus musculus
Protein: P3h1 (Q3V1T4)
Natural substrates and products: [procollagen]-L-proline + 2-oxoglutarate + O2 -> [procollagen]-trans-3-hydroxy-L-proline + succinate + CO2 (Residue alpha1(I) K930 is 98% hydroxylated and non-glycosylated in both genotypes and alpha1(I)K87 is 92% hydroxylated in wild-type and 93% in Lepre1H662A/H662A)
Function: malfunction (mutations in the genes encoding cartilage associated protein (CRTAP) and prolyl 3-hydroxylase 1 (LEPRE1) are the causes of recessive osteogenesis imperfecta. The absence of the post-translational modification, 3-hydroxylation of Pro986of collagen, may disrupt protein-protein interactions integral for proper collagen folding and lead to collagen over-modification. absence of one results in degradation of the other. P3H1 and CRTAP stabilize each other and absence of one results in degradation of the other, hypomorphic or loss of function mutations of either gene cause loss of the whole complex and its associated functions. Generated mutant mice carrying a single amino acid substitution in the catalytic site of P3h1 (Lepre1H662A) show abolished P3h1 activity but retain ability to form a complex with Crtap and thus the collagen chaperone function. The mutant mice show absence of prolyl 3-hydroxylation at Pro986 of the alpha1(I) and alpha1(II) collagen chains but no significant over-modification at other collagen residues. They are normal in appearance, have no growth defects and normal cartilage growth plate histology but show decreased trabecular bone mass. This mouse model recapitulates elements of the bone phenotype of osteogenesis imperfecta but not the cartilage and growth phenotypes caused by loss of the prolyl 3-hydroxylation complex. Differential tissue consequences due to selective inactivation of P3H1 hydroxylase activity versus complete ablation of the prolyl 3-hydroxylation complex); physiological function (cartilage associated protein (CRTAP) and prolyl 3-hydroxylase 1 (P3H1) , together with cyclophilin B, form a complex that 3-hydroxylates a single proline residue on the alpha1(I) chain (Pro986) and has cis/trans isomerase (PPIase) activity essential for proper collagen folding. Prolyl 3-hydroxylation of Pro986 is not required for the structural stability of collagen. P3H1 and CRTAP stabilize each other and absence of one results in degradation of the other)
Source tissue: skeletal muscle
Variants: D592A (site-directed mutagenesis, the mutant is able to rescue CRTAP stability); H590A (site-directed mutagenesis, the mutant is able to rescue CRTAP stability. Hydroxylation status at different collagen sites in mutant mice, overview. Residue alpha1(I) K930 is 98% hydroxylated and non-glycosylated in both genotypes and alpha1(I)K87 is 92% hydroxylated in wild-type and 93% in Lepre1H662A/H662A. Collagen fibril ultrastructure, secretion rate, and steady-state levels); H662A (site-directed mutagenesis, generation of mutant mice, phenotype analysis, detailed overview. The mutant is able to rescue CRTAP stability, but Lepre1H662A/H662A mice lack Pro986 collagen hydroxylation); P3H1s mutants H590A, D592A, H662A, or R672A are able to restore the stability of CRTAP in cell culture; R672A (site-directed mutagenesis, the mutant is able to rescue CRTAP stability)
Stability: cartilage associated protein (CRTAP) and prolyl 3-hydroxylase 1 (P3H1) stabilize each other in protein-protein interaction, absence of one results in degradation of the other
Cloning: gene LEPRE1 or P3h1
Names used: LEPRE1; P3H1; prolyl 3-hydroxylase 1